# NR1H2-RXRG complex

Organism: Homo sapiens
Source: CORUM
Cell line: HEK293 cells
Purification: coimmunoprecipitation
Reference: PMID 26389695

It was found, that LXRalpha interacted with RXRalpha, RXRbeta, or RXRgamma when coexpressed in 293T cells.

Subunits (2):
- RXRG (retinoid X receptor gamma): Retinoic acid receptor RXR-gamma
- NR1H3 (nuclear receptor subfamily 1 group H member 3): Oxysterols receptor LXR-alpha

Synonyms: LXRalpha-NR2B3 complex
Functions: nucleus; regulation of DNA-templated transcription; cellular response to hormone stimulus
